Reaction: L-threonine (MNXM142) [side 1] + L-phenylalanine (MNXM741664) [side 2] = L-threonine (MNXM142) [side 2] + L-phenylalanine (MNXM741664) [side 1]
Mass and charge balanced. Transport between compartments.

The same reaction in each source database:
- BiGG: L-Threonine [cytosol] + L-Phenylalanine [extracellular] = L-Phenylalanine [cytosol] + L-Threonine [extracellular]
- VMH: L-threonine [extracellular] + L-phenylalanine [cytosol] => L-threonine [cytosol] + L-phenylalanine [extracellular]
- VMH: L-threonine [cytosol] + L-phenylalanine [extracellular] => L-threonine [extracellular] + L-phenylalanine [cytosol]

Names: Transport of L-Threonine into the cell and efflux of L-Phenylalanine out of the cell by LAT2 on the basolateral surfaces of kidney and intestine and Amino Acid-Polyamine-Organocation (APC)
EC numbers: 2.A.3.8.1
Source identifiers: BiGG THRPHELAT2tc, VMH THRPHELAT2tc, VMH r1624
MetaNetX MNXR104844
